MicroRNA-383: A tumor suppressor miRNA in human cancer
MicroRNA-383: A tumor suppressor miRNA in human cancer. Abdollah Jafarzadeh, et al. Front Cell Dev Biol. 2022;10:955486. PMC9608775, F1

MiR-383 targets and their function in cancer cell proliferation, EMT, invasion, and metastasis. MiR-383 overexpression suppressed cell proliferation via inhibition of the expression of CCND1, CREPT, ZEB-1, and others, while it increased proliferation by inhibiting the expression of PRDX3. Moreover, ROBO3, RBM3, VEGF, and other genes are regulated by miR-383 resulting in the suppression of cancer cell invasion and metastasis. MiR-383 also regulates the expression of Caspase-2 and promotes cancer cell invasion and metastasis. PRDX3: peroxiredoxin 3; CASP2: Caspase 2; TRIM27: tripartite motif-containing protein 27; CCND1: cyclin D1; PARP2: poly [ADP-ribose] polymerase 2; CREPT: cell cycle-related and expression-elevated protein in tumor; CIP2A: cancerous inhibitor of protein phosphatase 2A; ZEB1: zinc finger E-box binding homeobox 1; SOX11: Sry-related high-mobility group box 11; ZEB2: zinc-finger E-box binding homeobox 2; CENPF: centromere protein F; IRF1: interferon (IFN) regulatory factor 1; ROBO3: Roundabout; RBM3: RNA-binding motif protein 3; VEGF: vascular endothelial growth factor; IGF1R: insulin-like growth factor 1; HMGA2: high-mobility-group protein AT-hook 2; APRIL: A proliferation-inducing ligand; PAX6: paired box 6; TIPRL: target of rapamycin signaling pathway regulator-like; EMT: epithelial–mesenchymal transition.

Candidate Homo sapiens genes, from OCR of the figure and alias matching: PRDX3, CASP2, TRIM27, CCND1, PARP2, CIP2A, ZEB1, ZEB2, SOX11, CENPF, IRF1, ROBO3, RBM3, HMGA2, PAX6, TIPRL
Candidate Mus musculus genes, from OCR of the figure and alias matching: Prdx3, Casp2, Trim27, Ccnd1, Parp2, Cip2a, Zeb1, Zeb2, Sox11, Cenpf, Irf1, Robo3, Rbm3, Hmga2, Pax6, Tiprl
